iECDH10B_1368: Methionine Metabolism
Organism: Escherichia coli str. K-12 substr. DH10B
16 reactions and 14 genes.

- L-Homoserine + Succinyl-CoA → CoA + O-Succinyl-L-homoserine in the cytosol. Homoserine O-succinyltransferase (EC 2.3.1.46), encoded by metA [ECDH10B_4202]. Rhea 22010, 22011; KEGG R01777; MetaNetX MNXR100741.
- L-Cysteine + O-Succinyl-L-homoserine → L-Cystathionine + H+ + Succinate in the cytosol. O-succinylhomoserine lyase (L-cysteine) (EC 2.5.1.48), encoded by metB [ECDH10B_4128]. Rhea 20398, 20399; KEGG R03260; MetaNetX MNXR104380.
- L-Cystathionine + H2O → L-Homocysteine + Ammonium + Pyruvate in the cytosol. Cystathionine b-lyase (EC 4.4.1.8), encoded by malY [ECDH10B_1755] or metC [ECDH10B_3183]. Rhea 13967, 13965; KEGG R01286; MetaNetX MNXR96469.
- S-Adenosyl-L-methionine + L-Homocysteine → S-Adenosyl-L-homocysteine + H+ + L-Methionine in the cytosol. Homocysteine S-methyltransferase (EC 2.1.1.10), encoded by mmuM [ECDH10B_0247]. Rhea 21820, 21823; KEGG R00650; MetaNetX MNXR100577.
- S-Adenosyl-L-homocysteine + H2O → Adenine + S-Ribosyl-L-homocysteine in the cytosol. S-adenosylhomocysteine nucleosidase (EC 3.2.2.9), encoded by pfs [ECDH10B_0139]. Rhea 17806, 17808; KEGG R00194; MetaNetX MNXR95625.
- S-Ribosyl-L-homocysteine → 4,5-dihydroxy-2,3-pentanedione + L-Homocysteine in the cytosol. S-ribosylhomocysteine cleavage enzyme (EC 4.4.1.21), encoded by luxS [ECDH10B_2854]. Rhea 17754, 17753; KEGG R01291; MetaNetX MNXR104026.
- 4,5-dihydroxy-2,3-pentanedione → (2R,4S)-2-methyl-2,4-dihydroxydihydrofuran-3-one in the cytosol. 4,5-dihydroxy-2,3-pentanedione cyclization (spontaneous), spontaneous (no gene). Rhea 35157, 35158; MetaNetX MNXR97442.
- H2O + (2R,4S)-2-methyl-2,4-dihydroxydihydrofuran-3-one → (2R,4S)-2-methyl-2,3,3,4-tetrahydroxytetrahydrofuran in the cytosol. (2R,4S)-2-methyl-2,3,3,4-tetrahydroxytetrahydrofuran synthesis (spontaneous), spontaneous (no gene). Rhea 35161, 35162; MetaNetX MNXR101756.
- 4,5-dihydroxy-2,3-pentanedione → H2O + 4-hydroxy-5-methyl-3(2H)-furanone in the cytosol. 4,5-dihydroxy-2,3-pentanedione cyclization (spontaneous), spontaneous (no gene). MetaNetX MNXR97441.
- L-Homocysteine + S-Methyl-L-methionine → H+ + 2 L-Methionine in the cytosol. Homocysteine Methyltransferase (EC 2.1.1.10), encoded by mmuM [ECDH10B_0247]. Rhea 26339, 26337; KEGG R11063; MetaNetX MNXR100578.
- ATP + H2O + L-Methionine → S-Adenosyl-L-methionine + Phosphate + Diphosphate in the cytosol. Methionine adenosyltransferase (EC 2.5.1.6), encoded by metK [ECDH10B_3117]. Rhea 21082, 21081; KEGG R00177; MetaNetX MNXR101407.
- Hydrogen peroxide + L-Methionine → H2O + L-Methionine Sulfoxide in the cytosol. Methionine oxidation (spontaneous), spontaneous (no gene). MetaNetX MNXR101479.
- L-Methionine Sulfoxide + Reduced thioredoxin → H2O + L-Methionine + Oxidized thioredoxin in the cytosol. L-methionine-S-oxide reductase (EC 1.8.4.14, 1.8.4.13), encoded by (msrA [ECDH10B_4414] and trxC [ECDH10B_2750]) or (msrA [ECDH10B_4414] and trxA [ECDH10B_3970]). KEGG R02025; MetaNetX MNXR101484.
- Hydrogen peroxide + L-Methionine → H2O + L-methionine-R-sulfoxide in the cytosol. Methionine oxidation 2 (spontaneous), spontaneous (no gene). MetaNetX MNXR138590.
- L-methionine-R-sulfoxide + Reduced thioredoxin → H2O + L-Methionine + Oxidized thioredoxin in the cytosol. L-methionine-R-sulfoxide reductase (EC 1.8.4.14), encoded by (msrB [ECDH10B_1916] and trxC [ECDH10B_2750]) or (msrB [ECDH10B_1916] and trxA [ECDH10B_3970]). KEGG R07608; MetaNetX MNXR138594.
- 5-Methyltetrahydrofolate + L-Homocysteine → H+ + L-Methionine + 5,6,7,8-Tetrahydrofolate in the cytosol. Methionine synthase (EC 2.1.1.13), encoded by metH [ECDH10B_4208] or metE [ECDH10B_4020]. Rhea 11173, 11175; KEGG R00946; MetaNetX MNXR101481.